Reaction: GDP (MNXM1103285) + Coenzyme ferredoxin 420-1 (MNXM732474) + phosphate (MNXM9) = GTP (MNXM1103553) + Coenzyme ferredoxin 420-0 (MNXM1364204) + L-glutamate (MNXM741173)
Not balanced or not checked.

The same reaction in each source database:
- BiGG: GDP C10H12N5O11P2 + H+ + Phosphate + Coenzyme ferredoxin 420-1 = L-Glutamate + GTP C10H12N5O14P3 + Coenzyme ferredoxin 420-0

Names: GF4GL 0; coenzyme F420-0:L-glutamate ligase
EC numbers: 6.3.2.31 (coenzyme F420-0:L-glutamate ligase)
Source identifiers: BiGG GF4GL_0
MetaNetX MNXR144984
